Causal activity model. Organism: Saccharomyces cerevisiae S288C.

1. activity of OXR1 [PMID 34918374]
   is causally upstream of or within step 2 (obsolete regulation of proton-transporting ATPase activity, rotational mechanism) [PMID 34918374]

2. obsolete regulation of proton-transporting ATPase activity, rotational mechanism
   input: CPX-1193 [PMID 34918374]

3. activity of OXR1 [PMID 34918374]
   is causally upstream of or within step 4 (protein-containing complex disassembly) [PMID 34918374]

4. protein-containing complex disassembly
   input: CPX-1193 [PMID 34918374]

5. activity of OXR1 [PMID 38589611]
   is causally upstream of or within step 6 (protein retention in Golgi apparatus) [PMID 38589611]

6. protein retention in Golgi apparatus
   input: STV1 [PMID 38589611]

7. activity of OXR1 [GO_REF:0000015]
Other statements:
- CPX-1193
- OXR1
- OXR1 (located in cytoplasm) [PMID 38565737]
- molecular_function
- obsolete regulation of proton-transporting ATPase activity, rotational mechanism
- protein-containing complex disassembly

Gene products: CPX-1193, OXR1, STV1

Model: enabled by OXR1 Scer